MNXR205370: reaction in the MetaNetX namespace

Reaction: 9-hydroperoxy-12,13-epoxy-10-octadecenoic acid + Ferrocytochrome C = 12,13-Epoxy-9-hydroxy-10-octadecenoate + Ferricytochrome c + H2O
Not balanced or not checked.
Compounds:
- 9-hydroperoxy-12,13-epoxy-10-octadecenoic acid (MNXM100548; chebi:138081), C18H32O5, charge 0, SMILES CCCCCC1OC1/C=C/C(CCCCCCCC(=O)O)OO
- Ferrocytochrome C (MNXM1582439; vmhM:focytC), C42H52FeN8O6S2, charge 0, SMILES CN=C(O)C(N)CSC(C)C1=C(C)/C2=C/C3=C(C(C)SCC(N)C(=O)[N-]C)C(C)=C(/C=C4NC(=C\C5=N/C(=C\C1=N2)C(C)=C5CCC(=O)O)/C(CCC(=O)[O-])=C\4C)N3.[Fe+2]
- 12,13-Epoxy-9-hydroxy-10-octadecenoate (MNXM1369119; chebi:34148), C18H32O4, charge 0, SMILES CCCCC[C@@H]1O[C@@H]1/C=C/[C@@H](O)CCCCCCCC(=O)O
- Ferricytochrome c (MNXM1582433; vmhM:ficytC), C42H52FeN8O6S2, charge 1, SMILES CN=C(O)C(N)CSC(C)C1=C(C)/C2=C/C3=C(C(C)SCC(N)C(=O)[N-]C)C(C)=C(/C=C4NC(=C\C5=N/C(=C\C1=N2)C(C)=C5CCC(=O)O)/C(CCC(=O)[O-])=C\4C)N3.[Fe+3]
- H2O (WATER; mnx:WATER), H2O, charge 0, SMILES [H]O[H]

The same reaction in each source database:
- VMH HMR_2447: 12,13-epoxy-9-alkoxy-10E-octadecenoate + hydroxide ion + Ferricytochrome c => 12,13-epoxy-9-hydroperoxy-10E-octadecenoate + Ferrocytochrome C
